# C1x-C4a:N1y+*-*+O4a:C1x-C1b; C5a-C8y:O5a+*-*+N4x:C1y+C8y-C1y+C8y; C8x-C1x:*-*:C8x+C8y-C1x+C8y; C8x-C1x:N5x+*-*+N1y:C8x-C1x; N1y-N1y:C1x+*-*+C1x:C1x+C1y-C1x+C1y; N5x-N4x:C8x+*-*+C8y:C8y-C8y; O5a-O4a:C5a+*-*+C4a:*-*
KEGG reaction class RC02144 (atom-type changes at the reaction centre, the different atoms and the matched atoms)

Substrate-product pairs
Corynantheal / Cinchonidinone

Reactions
Corynantheal <=> Cinchonidinone (R08564)
